Ortholog: uncharacterized protein
KEGG ortholog K09163

Functional classification
KEGG Orthology (KO) > Not Included in Pathway or Brite > Poorly characterized > Function unknown

Cross-references
COG: COG3294
